Curated chemical-gene interactions, Comparative Toxicogenomics Database
Organism: Sus scrofa

Effects on cell and tissue processes:
- [Bungarotoxins affects metabolic process] which results in decreased abundance of the compound, in Serum (PMID 34343594)

Compound: Carnosine (MeSH D002336)
